TARDBP: innate immunity interactions
Curated in InnateDB. Organism: Homo sapiens.

ADRB2 physically associates with TARDBP (physical association). coimmunoprecipitation, epithelial cell, embryonic kidney cell line, PMID 23798571
BMI1 physically associates with TARDBP (physical association). coimmunoprecipitation, epithelial cell, prostate gland, PMID 24457600
EEB physically associates with TARDBP (physical association). anti bait coimmunoprecipitation, epithelial cell, prostate gland, PMID 24457600